A human disease entry

Genes:
  NOTCH1 (mutation) (notch receptor 1)
  TAL1 (overexpression) (TAL bHLH transcription factor 1, erythroid differentiation factor)
  TAL2 (TAL bHLH transcription factor 2)
  LYL1 (expression) (LYL1 basic helix-loop-helix family member)
  MLL-ENL (translocation) (lysine methyltransferase 2A)
  HOX11 (translocation) (T cell leukemia homeobox 1)
  MYC (translocation) (MYC proto-oncogene, bHLH transcription factor)
  LMO2 (translocation) (LIM domain only 2)
  HOX11L2 (translocation) (T cell leukemia homeobox 3)
  PICALM-MLLT10 (translocation) (MLLT10 histone lysine methyltransferase DOT1L cofactor)

Drugs:
  Cyclophosphamide
  Methotrexate
  Mercaptopurine
  Clofarabine
  Nelarabine
  Vincristine sulfate (Philadelphia chromosome negative)
  Teniposide
  Doxorubicin hydrochloride
  Daunorubicin hydrochloride
  Mitoxantrone hydrochloride
  Pemigatinib (FGFR1 rearrangement)
  Brexucabtagene autoleucel
  Asparaginase
  Pegaspargase
  Calaspargase pegol
  Revumenib citrate (with a NPM1 mutation)
  Enocitabine

This disease is T-cell acute lymphoblastic leukemia.
KEGG disease H00002
Also called: T-cell acute lymphocytic leukemia
Category: Cancer

Acute lymphocytic leukemia (ALL) is a clonal stem cell malignancy of excessive lymphoblast proliferation. It is now understood that ALL and lymphoblastic lymphoma are the same disease entities at the morphologic and immunophenotypic levels and classified as either B- and T-cell lymphoblastic leukemia/lymphoma (B-ALL and T-ALL). T-ALL comprises 15% of paediatric and 25% of adult ALL cases. T cell transformation is a multi-step process in which different genetic alterations cooperate to alter the normal mechanisms that control cell growth, proliferation, survival, and differentiation during thymocyte development. In this context, constitutive activation of NOTCH1 signaling is the most prominent oncogenic pathway in T cell transformation. In addition, T-ALLs characteristically show the translocation and aberrant expression of transcription factor oncogenes. These oncogenic transcription factors include T-cell leukaemia homeobox protein 1 (TLX1 also known as HOX11), TLX3 (HOX11L2), LYL1, TAL1 and MLL.

Subgroups:
  T-cell lymphoblastic lymphoma

Classification:
  Human diseases in ICD-11 classification > 02 Neoplasms > Neoplasms of haematopoietic or lymphoid tissues > Precursor lymphoid neoplasms > 2A71  Precursor T-lymphoblastic neoplasms
  Tumor markers [br08442.html]

Cross-references:
  ICD-11: 2A71
  MeSH: D054218

References:
  Roberts KG and Mullighan CG. Genomics in acute lymphoblastic leukaemia: insights and treatment implications. Nat Rev Clin Oncol 12:344-57 (2015) doi:10.1038/nrclinonc.2015.38
  Teitell MA and Pandolfi PP. Molecular genetics of acute lymphoblastic leukemia. Annu Rev Pathol 4:175-98 (2009) doi:10.1146/annurev.pathol.4.110807.092227
  Van Vlierberghe P and Ferrando A. The molecular basis of T cell acute lymphoblastic leukemia. J Clin Invest 122:3398-406 (2012) doi:10.1172/JCI61269
  Cornell RF and Palmer J. Adult acute leukemia. Dis Mon 58:219-38 (2012) doi:10.1016/j.disamonth.2012.01.011
  Kraszewska MD et al. T-cell acute lymphoblastic leukaemia: recent molecular biology findings. Br J Haematol 156:303-15 (2012) doi:10.1111/j.1365-2141.2011.08957.x
  Arber DA et al. The 2016 revision to the World Health Organization classification of myeloid neoplasms and acute leukemia. Blood 127:2391-405 (2016) doi:10.1182/blood-2016-03-643544
  Harrison JD and Muirhead CR. Quantitative comparisons of cancer induction in humans by internally deposited radionuclides and external radiation. Int J Radiat Biol 79:1-13 (2003) doi:10.1080/0955300021000038671
  Xia Y et al. TAL2, a helix-loop-helix gene activated by the (7;9)(q34;q32) translocation in human T-cell leukemia. Proc Natl Acad Sci U S A 88:11416-20 (1991) PMID:1763056
